7-cyano-7-deazaguanine biosynthesis in Methylobacillus flagellatus (strain ATCC 51484 / DSM 6875 / VKM B-1610 / KT)

Class: Purine metabolism

Member: 7-cyano-7-deazaguanine synthase, gene queC (Mfla_2335), UniProt Q1GYT5, EC 6.3.4.20
  7-carboxy-7-carbaguanine + NH4(+) + 2 ATP => 7-cyano-7-carbaguanine + 2 AMP + 2 diphosphate + 2 H(+) [RHEA:27982]
  7-carboxy-7-carbaguanine + ATP + H(+) => 7-carboxyadenylyl-7-carbaguanine + diphosphate [RHEA:85175]
  7-carboxyadenylyl-7-carbaguanine + NH4(+) => 7-amido-7-carbaguanine + AMP + 2 H(+) [RHEA:85179]
  7-amido-7-carbaguanine + ATP => 7-iminomethyladenylyl-7-carbaguanine + diphosphate [RHEA:85183]
  7-iminomethyladenylyl-7-carbaguanine => 7-cyano-7-carbaguanine + AMP + H(+) [RHEA:85187]
  Cofactors: Zn(2+)
  Function: Catalyzes the ATP-dependent conversion of 7-carboxy-7-deazaguanine (CDG) to 7-cyano-7-deazaguanine (preQ(0)).
  Evidence for the pathway: by sequence model
